MNXR102816: Phosphatidylinositol-5-phosphate 3-kinase

Reaction: Phosphatidylinositol-3,5-bisphosphate (Homo sapiens) + H(+) + ADP = ATP + 1-Phosphatidyl-1D-myo-inositol 5-phosphate (Homo sapiens)
Mass and charge balanced.

The same reaction in each source database:
- BiGG PI5P3K (Phosphatidylinositol-5-phosphate 3-kinase): ADP C10H12N5O10P2 + H+ + Phosphatidylinositol-3,5-bisphosphate (Homo sapiens) = ATP C10H12N5O13P3 + 1-Phosphatidyl-1D-myo-inositol 5-phosphate (Homo sapiens)
- BiGG PI5P3Ker (Phosphatidylinositol-5-phosphate 3-kinase, endoplasmic reticulum): H+ + ADP C10H12N5O10P2 + Phosphatidylinositol-3,5-bisphosphate (Homo sapiens) = ATP C10H12N5O13P3 + 1-Phosphatidyl-1D-myo-inositol 5-phosphate (Homo sapiens)
- BiGG RE2973N_1 (Phosphatidylinositol 3-Kinase): ADP C10H12N5O10P2 + H+ + Phosphatidylinositol-3,5-bisphosphate (Homo sapiens) = ATP C10H12N5O13P3 + 1-Phosphatidyl-1D-myo-inositol 5-phosphate (Homo sapiens)
